Pathway figure: Fundamental knowledge on IL-17 biology
Paper: Interleukin-17 mediated immunity during infections with Trypanosoma cruzi and other protozoans. María Carolina Amezcua Vesely, et al. Biochim Biophys Acta Mol Basis Dis. ;1866(5):165706-165706. PMC7071987, F1
Automatic matches of the figure's words to Homo sapiens gene names (unchecked): IL17RC, TRAF2, TRAF6, EBP, IL17RB, CD4, IL17RE, TNF, CCL2, CXCL5, CXCL1

Caption: A) Classical IL-17 producing subsets: IL-17+ innate immune cells in steady state are γδ T cells, type three innate lymphoid cells (ILC3) cells (including Lymphoid tissue inducer cells, lymphoid tissue inducer like cells and CCR6+ cells) and invariant NK T cells (iNKT) cells. Adaptive immune cells that include CD4+ T cells (TH17) and CD8+ T cells (Tc17) produce IL-17 upon engagement with their cognate antigen under inflammatory conditions. Antigen independent CD4+ IL-17+ cells have also been described and are known as “natural occurring” TH17 or nTH17. All these innate and adaptive immune cell subsets are dependent on the expression of the transcription factor RORγt for the stable production of IL-17. B) IL-17 cytokines and subunit receptors family: IL-17 family members share different percentage of sequence homology and are named from A to F. They signal through protein complexes formed by two or more IL-17 receptor subunits named from IL-17RA to IL-17RE. The particular affinity of each cytokine for its receptors and the different IL-17R expression patterns define overlapping or unique effector function for each IL-17 family member depending on the tissue/cell type. C) Intracellular IL-17R signaling and effector mechanisms. Upon IL-17RA binding, IL-17 induces the consecutive recruitment of ACT1 to the SEFIR intracellular domain, and TRAF6 to the ACT1-SEFIR. This process is critical for NF-κB activation and induction of pro-inflammatory cytokines. Another pathway activated by IL-17 signaling is MAPK pathway (ERK, JNK and p38) and stimulation of C/EBP β,δ. Also, one of the most important effects of IL-17 signaling is the stabilization of mRNA transcripts encoding IL-17 target genes through TRAF2/5 molecular adaptors. IL-17 target genes include antimicrobial peptides, chemokines, proinflammatory cytokines and matrix metalloproteinases that drive host immunity against extracellular and intracellular bacteria, fungi, parasites and viruses. Deregulation of these proinflammatory mediators may give rise to chronic inflammation and autoimmunity. Created with Biorender.com
